Curated chemical-gene interactions, Comparative Toxicogenomics Database
Organism: Mus musculus

The compound results in decreased expression of protein:
- Atf6 (PMID 37075931)

Interactions in context:
- the compound inhibits the reaction [[[Air Pollutants results in increased abundance of Particulate Matter] promotes the reaction [APOE protein affects the susceptibility to Dietary Fats]] which affects the expression of ADIPOQ protein] (PMID 34673409)
- the compound inhibits the reaction [[[Air Pollutants results in increased abundance of Particulate Matter] promotes the reaction [APOE protein affects the susceptibility to Dietary Fats]] which affects the abundance of Cholesterol] (PMID 34673409)
- the compound inhibits the reaction [[[Air Pollutants results in increased abundance of Particulate Matter] promotes the reaction [APOE protein affects the susceptibility to Dietary Fats]] which affects the abundance of Cholesterol, HDL] (PMID 34673409)
- the compound inhibits the reaction [[[Air Pollutants results in increased abundance of Particulate Matter] promotes the reaction [APOE protein affects the susceptibility to Dietary Fats]] which affects the abundance of Cholesterol, LDL] (PMID 34673409)
- the compound inhibits the reaction [[[Air Pollutants results in increased abundance of Particulate Matter] promotes the reaction [APOE protein affects the susceptibility to Dietary Fats]] which affects the abundance of Lipids] (PMID 34673409)
- the compound inhibits the reaction [[[Air Pollutants results in increased abundance of Particulate Matter] promotes the reaction [APOE protein affects the susceptibility to Dietary Fats]] which affects the abundance of Triglycerides] (PMID 34673409)
- the compound inhibits the reaction [[[Air Pollutants results in increased abundance of Particulate Matter] promotes the reaction [APOE protein affects the susceptibility to Dietary Fats]] which affects the expression of CCL2 mRNA] (PMID 34673409)
- the compound inhibits the reaction [[[Air Pollutants results in increased abundance of Particulate Matter] promotes the reaction [APOE protein affects the susceptibility to Dietary Fats]] which affects the expression of CCL2 protein] (PMID 34673409)
- the compound inhibits the reaction [[[Air Pollutants results in increased abundance of Particulate Matter] promotes the reaction [APOE protein affects the susceptibility to Dietary Fats]] which affects the expression of IL6 mRNA] (PMID 34673409)
- the compound inhibits the reaction [[[Air Pollutants results in increased abundance of Particulate Matter] promotes the reaction [APOE protein affects the susceptibility to Dietary Fats]] which affects the expression of IL6 protein] (PMID 34673409)
- the compound inhibits the reaction [[[Air Pollutants results in increased abundance of Particulate Matter] promotes the reaction [APOE protein affects the susceptibility to Dietary Fats]] which affects the expression of LEP protein] (PMID 34673409)
- the compound inhibits the reaction [[[Air Pollutants results in increased abundance of Particulate Matter] promotes the reaction [APOE protein affects the susceptibility to Dietary Fats]] which affects the expression of ROR2 mRNA] (PMID 34673409)
- the compound inhibits the reaction [[[Air Pollutants results in increased abundance of Particulate Matter] promotes the reaction [APOE protein affects the susceptibility to Dietary Fats]] which affects the expression of ROR2 protein] (PMID 34673409)
- the compound inhibits the reaction [[[Air Pollutants results in increased abundance of Particulate Matter] promotes the reaction [APOE protein affects the susceptibility to Dietary Fats]] which affects the expression of TNF mRNA] (PMID 34673409)
- the compound inhibits the reaction [[[Air Pollutants results in increased abundance of Particulate Matter] promotes the reaction [APOE protein affects the susceptibility to Dietary Fats]] which affects the expression of TNF protein] (PMID 34673409)
- the compound inhibits the reaction [[[Air Pollutants results in increased abundance of Particulate Matter] promotes the reaction [APOE protein affects the susceptibility to Dietary Fats]] which affects the expression of WNT5A mRNA] (PMID 34673409)
- the compound inhibits the reaction [[[Air Pollutants results in increased abundance of Particulate Matter] promotes the reaction [APOE protein affects the susceptibility to Dietary Fats]] which affects the expression of WNT5A protein] (PMID 34673409)
- the compound inhibits the reaction [Silicon Dioxide results in increased expression of ATF6 protein] (PMID 37075931)
- the compound inhibits the reaction [Silicon Dioxide results in increased expression of DDIT3 protein] (PMID 37075931)
- the compound inhibits the reaction [Silicon Dioxide results in decreased expression of GPX4 protein] (PMID 37075931)
- the compound inhibits the reaction [Silicon Dioxide results in increased expression of NFATC2 protein] (PMID 37075931)

Effects on cell and tissue processes:
- the compound affects glutathione metabolic process, in RAW 264.7 Cells, Macrophages (PMID 37075931)
- [the compound affects glutathione metabolic process] which results in increased abundance of Glutathione, in RAW 264.7 Cells, Macrophages (PMID 37075931)
- Silicon Dioxide inhibits the reaction [[the compound affects glutathione metabolic process] which results in increased abundance of Glutathione], in RAW 264.7 Cells, Macrophages (PMID 37075931)

Compound: N-butyloxycarbonyl-methionyl-aspartyl-glycyl-cysteinyl-glutamyl-leucine (MeSH C545555)
